ICI D7114
Rattus norvegicus, Comparative Toxicogenomics Database, MeSH C071909

ICI D7114 results in increased expression of mRNA:
- Lpl (PMID 9032464)
